MNXR195404: O16 antigen polymerase (periplasm)

Reaction: (O16 antigen)x4 undecaprenyl diphosphate + undecaprenyl diphosphate = (O16 antigen)x3 undecaprenyl diphosphate + O16 antigen undecaprenyl diphosphate + 2 H(+)
Mass and charge balanced.

The same reaction in each source database:
- BiGG O16AP3pp (O16 antigen polymerase (periplasm)): H+ + (O16 antigen)x4 undecaprenyl diphosphate + Undecaprenyl diphosphate = (O16 antigen)x3 undecaprenyl diphosphate + O16 antigen undecaprenyl diphosphate
